FAR10 (SGD:S000004228)
GO-CAM causal activity model. Organism: Saccharomyces cerevisiae S288C.

Annotated activities:
- FAR10 acts in re-entry into mitotic cell cycle after pheromone arrest [genetic interaction, mutant phenotype: PMID 12588993]
- FAR10 has no recorded molecular function [no data found: GO_REF:0000015]
Other statements:
- FAR10 (located in endoplasmic reticulum) [direct assay: PMID 12514182]
- FAR10 (located in endoplasmic reticulum) [direct assay: PMID 23625923]
- FAR10 (part of FAR/SIP/STRIPAK complex) [direct assay, physical interaction: PMID 12588993, PMID 20977626]